# HCRTR2
Organism: Homo sapiens
Identifier: O43614
Protein name: Orexin receptor type 2

Regulation collected from pathway and interaction resources:
- HCRT (Hypocretin neuropeptide precursor) activates HCRTR2 [CellChatDB, CellPhoneDB, CellTalkDB, EMBRACE, Fantom5, Guide2Pharma, HINT, HPMR, HPRD, Ramilowski2015, SIGNOR, Wang, connectomeDB2020, iTALK, scConnect; PMID 11162621, 12208495, 12702704, 18599270, 9491897, 10498827, 12606634, 26582739, 27237973, 33547286, 12890892]
- CREB1 (Cyclic AMP-responsive element-binding protein 1) induces transcription of HCRTR2 [HTRI, HTRIdb, Pavlidis2021, DoRothEA confidence D; PMID 20156195]
- GATA2 (Endothelial transcription factor GATA-2) induces transcription of HCRTR2 [HTRI, HTRIdb, Pavlidis2021, DoRothEA confidence D; PMID 20156195]
- POU2F1 (POU domain, class 2, transcription factor 1) induces transcription of HCRTR2 [HTRI, HTRIdb, Pavlidis2021, DoRothEA confidence D; PMID 20156195]

Intercellular roles and location: cell surface, extracellular, intracellular, plasma membrane, plasma membrane transmembrane, receptor, transmembrane